Pathway figure: UPR, autophagy and mitochondria crosstalk underlies the ER stress response
Paper: UPR, autophagy and mitochondria crosstalk underlies the ER stress response. Daniela Senft, et al. Trends Biochem Sci. ;40(3):141-148. PMC4340752, F1
Text mining of the figure suggests these Homo sapiens genes: ATF6, ATF4, ATG16L1, ATG12, BECN1, ATG3, ATG10, ATG5, ATG7

Caption: Autophagy is initiated by encapsulation of cytoplasmic components (proteins and organelles) within isolation membranes to form autophagosomes. These structures eventually fuse with lysosomes, and the cargo is degraded. Activation of the PERK–eIF2α–ATF4 pathway upregulates expression of a large set of autophagy genes. While IRE1 signaling has been implicated in promoting autophagy (via JNK-mediated signaling), it was also shown to elicit negative regulation of autophagy. Functionally, autophagy promotes cell survival, increases energy supply and mediates innate immune responses. Loss of autophagy genes induces the UPR, indicative of a negative feedback mechanism. Autophagy may decrease cellular stress levels by removal of ER membranes, which contain UPR sensors, or decrease the amplitude of stress by clearing aberrant proteins from the ER.ATF: activating transcription factor; ATG: autophagy-related gene; Becn1: Beclin 1; eIF2α: eukaryotic translation initiation factor 2; IRE1: inositol-requiring enzyme 1; JNK: c-Jun N-terminal kinase; NF-κB: Nuclear Factor kappa B; PERK: double-stranded RNA-activated protein kinase (PKR)-like ER kinase; UPR: unfolded protein response; u/sXBP1: unspliced/spliced x-box binding protein 1.
